Kinetic measurements of one enzymatic reaction
Bacillus amyloliquefaciens: subtilisin (EC 3.4.21.62).
  forward direction; rate law Michaelis-Menten; pH 7.8, 25 °C; Km(N-Acetyl-L-phenylalanine methyl ester) 0.0093 ± 0.0008 M, kcat/Km(N-Acetyl-L-phenylalanine methyl ester) 8200 ± 900 M^-1 s^-1, kcat 76.6 ± 5.9 s^-1
  forward direction; rate law Michaelis-Menten; pH 6.5, 25 °C; kcat/Km(N-Acetyl-L-phenylalanine methyl ester) 1100 ± 20 M^-1 s^-1, Km(N-Acetyl-L-phenylalanine methyl ester) 0.0062 ± 0.0001 M, kcat 6.9 ± 0.1 s^-1
Bacillus licheniformis: subtilisin (EC 3.4.21.62).
  forward direction; rate law Michaelis-Menten; pH 7.8, 25 °C; kcat/Km(N-Acetyl-L-phenylalanine methyl ester) 4.5e+04 ± 2000 M^-1 s^-1, kcat 353 ± 9 s^-1, Km(N-Acetyl-L-phenylalanine methyl ester) 0.0079 ± 0.0003 M
Bacillus licheniformis: subtilisin (EC 3.4.21.62), subC (P00780). Source: Kinetic specificities of BPN' and Carlsberg subtilisins. Mapping the aromatic binding site (PMID 102640).
  forward direction; rate law Michaelis-Menten; pH 6.5, 25 °C; kcat 18.8 ± 0.3 s^-1, kcat/Km(N-Acetyl-L-phenylalanine methyl ester) 5500 ± 200 M^-1 s^-1, Km(N-Acetyl-L-phenylalanine methyl ester) 0.0034 ± 0.0001 M

Reaction: H2O + N-Acetyl-L-phenylalanine methyl ester <-> Methanol + N-Acetyl-L-phenylalanine (SABIO-RK)